Relations of Homo sapiens TBC1D20 in Comparative Toxicogenomics Database, through Pathway Commons

TBC1D20 is affected by Lactic Acid [PMID 30851411]; all-trans-retinoic acid [PMID 33167477]; benzo[a]pyrene [PMID 26238291, 27901495]; benzo[a]pyrene diol epoxide I [PMID 26238291]; caffeine [PMID 35688186]; cyclosporin A [PMID 20106945, 25562108, 27989131]; formaldehyde [PMID 20655997]; leflunomide [PMID 28988120]; nickel sulfate [PMID 22714537]; paracetamol [PMID 21420995, 29067470]; sodium arsenite [PMID 22714537]; sunitinib [PMID 31533062]; valproic acid [PMID 23179753].